ModelSEED biochemistry: compounds

1,3-dinitrobenzene (cpd21806): formula C6H4N2O4, charge 0, mass 168.0; SMILES O=[N+]([O-])c1cccc([N+](=O)[O-])c1; InChIKey WDCYWAQPCXBPJA-UHFFFAOYSA-N; synonyms 1,3-Dinitrobenzol; 2,4-Dinitrobenzene; DINITROPHENYLENE; m-DNB; m-Dinitrobenzene; meta-Dinitrobenzene; MetaCyc 13-DINITROBENZENE; ChEBI 51397; reaction: NADH + O2 + H+ + 1,3-dinitrobenzene => NAD + Nitrite + 4-Nitrocatechol (rxn46664)
1,5-dideoxy-1,5-imino-D-galactitol (cpd21807): formula C6H14NO4, charge 1, mass 163.0; SMILES OC[C@H]1[NH2+]C[C@H](O)[C@@H](O)[C@H]1O; InChIKey LXBIFEVIBLOUGU-DPYQTVNSSA-O; synonyms 1-deoxygalactonojirimycin; MetaCyc 15-DIDEOXY-15-IMINO-D-GALACTITOL
16-Alpha-D-Mannan-Backbones (cpd21808): formula C18H30O16R2, charge 0; SMILES *OCC1OC(OCC2OC(OCC3OC(O*)C(O)C(O)C3O)C(O)C(O)C2O)C(O)C(O)C1O; MetaCyc 16-Alpha-D-Mannan-Backbones; reaction: H2O + Mannan <=> 16-Alpha-D-Mannan-Backbones + MANNOSE (rxn17992)
16-a-D-Man-16-a-D-Man-Oligosac (cpd21809): formula C24H41O21R, charge 0; SMILES *O[C@H]1O[C@H](CO[C@H]2O[C@H](CO[C@H]3O[C@H](CO[C@H]4O[C@H](CO)[C@@H](O)[C@H](O)[C@@H]4O)[C@@H](O)[C@H](O)[C@@H]3O)[C@@H](O)[C@H](O)[C@@H]2O)[C@@H](O)[C@H](O)[C@@H]1O; MetaCyc 16-a-D-Man-16-a-D-Man-Oligosac
16S-rRNA-2-O-methylcytidine1402 (cpd21811): formula C10H13N3O11P2R2, charge -2; SMILES *OP(=O)([O-])OC[C@H]1O[C@@H](n2ccc(N)nc2=O)[C@H](OC)[C@@H]1OP(=O)([O-])O*; synonyms a 2'-O-methylcytidine in tRNA; a 2'-O-methylcytidine in tRNAPro; a 2'-O-methylcytidine1402 in 16S rRNA; a 2'-O-methylcytosine in rRNA; a tRNA containing 2'-O-methylcytidine; tRNAPro containing 2'-O-methylcytidine; MetaCyc 16S-rRNA-2-O-methylcytidine1402, 2primeO-Methylcytosine-Containing-rRNAs, Pro-tRNA-2-O-MeCytidines; reaction: S-Adenosyl-L-methionine + 16S-rRNA-cytidine1402 <=> S-Adenosyl-homocysteine + H+ + 16S-rRNA-2-O-methylcytidine1402 (rxn22009)
16S-rRNA-2-O-methylcytidine1409 (cpd21812): formula C10H13N3O11P2R2, charge -2; SMILES *OP(=O)([O-])OC[C@H]1O[C@@H](n2ccc(N)nc2=O)[C@H](OC)[C@@H]1OP(=O)([O-])O*; synonyms a 2'-O-methylcytidine1409 in 16S rRNA; MetaCyc 16S-rRNA-2-O-methylcytidine1409; reaction: S-Adenosyl-L-methionine + 16S-rRNA-cytidine1409 <=> S-Adenosyl-homocysteine + H+ + 16S-rRNA-2-O-methylcytidine1409 (rxn22925)
16S-rRNA-5-O-methylcytosine1407 (cpd21813): formula C10H13N3O11P2R2, charge -2; SMILES *OP(=O)([O-])OC[C@H]1O[C@@H](n2cc(C)c(N)nc2=O)[C@H](O)[C@@H]1OP(=O)([O-])O*; synonyms a 5-methylcytosine1407 in 16S rRNA; MetaCyc 16S-rRNA-5-O-methylcytosine1407; reaction: S-Adenosyl-L-methionine + 16S-rRNA-cytosine1407 <=> S-Adenosyl-homocysteine + H+ + 16S-rRNA-5-O-methylcytosine1407 (rxn21975)
16S-rRNA-5-O-methylcytosine967 (cpd21814): formula C10H13N3O11P2R2, charge -2; SMILES *OP(=O)([O-])OC[C@H]1O[C@@H](n2cc(C)c(N)nc2=O)[C@H](O)[C@@H]1OP(=O)([O-])O*; synonyms a 5-methylcytosine967 in 16S rRNA; MetaCyc 16S-rRNA-5-O-methylcytosine967; reaction: S-Adenosyl-L-methionine + 16S-rRNA-cytosine967 <=> S-Adenosyl-homocysteine + H+ + 16S-rRNA-5-O-methylcytosine967 (rxn21973)
16S-rRNA-7-methylguanine1405 (cpd21815): formula C11H14N5O11P2R2, charge -1; SMILES *OP(=O)([O-])OC[C@H]1O[C@@H](n2c[n+](C)c3c(=O)[nH]c(N)nc32)[C@H](O)[C@@H]1OP(=O)([O-])O*; synonyms N7-methylGuanine1575-in-18StRNAs; a 16S rRNA containing N7-methylguanine; a 7-methylguanosine in rRNA; a tRNA containing N7-methylguanine; an N7-methylguanine in rRNA; an N7-methylguanine in tRNA; an N7-methylguanine1405 in 16S rRNA; an N7-methylguanine1575 in 18S rRNA; MetaCyc 16S-rRNA-7-methylguanine1405, N7-Methylguanine-containing-16SrRNAs, N7-Methylguanine-containing-rRNAs; reaction: S-Adenosyl-L-methionine + 16S-rRNA-guanine-1405 <=> S-Adenosyl-homocysteine + 16S-rRNA-7-methylguanine1405 (rxn21976)
16S-rRNA-N1-methyladenine1408 (cpd21816): formula C11H14N5O10P2R2, charge -1; SMILES *OP(=O)([O-])OC[C@H]1O[C@@H](n2cnc3c(=[NH2+])n(C)cnc32)[C@H](O)[C@@H]1OP(=O)([O-])O*; synonyms N1-methyladenine1408 in 16S rRNA; MetaCyc 16S-rRNA-N1-methyladenine1408; reaction: S-Adenosyl-L-methionine + 16S-rRNA-adenine1408 <=> S-Adenosyl-homocysteine + 16S-rRNA-N1-methyladenine1408 (rxn21977)
16S-rRNA-N2-methylguanine1207 (cpd21817): formula C11H13N5O11P2R2, charge -2; SMILES *OP(=O)([O-])OC[C@H]1O[C@@H](n2cnc3c(=O)[nH]c(NC)nc32)[C@H](O)[C@@H]1OP(=O)([O-])O*; synonyms a 16S rRNA containing N2-methylguanine; a 23SrRNA containing N2-methylguanine; a tRNA containing N2-methylguanine; an  N2-methylguanine in 16S rRNA; an N2-methylguanine in tRNA; an N2-methylguanine1207 in 16S rRNA; an N2-methylguanine1516 in 16S rRNA; an N2-methylguanine in 23S rRNA; MetaCyc 16S-rRNA-N2-methylguanine1207, 16S-rRNA-N2-methylguanine1516, N2-MethylGuanines-containing-23SrRNAs; reaction: S-Adenosyl-L-methionine + 16S-rRNA-guanine-1207 <=> S-Adenosyl-homocysteine + H+ + 16S-rRNA-N2-methylguanine1207 (rxn21965)
16S-rRNA-N2-methylguanine966 (cpd21818): formula C11H13N5O11P2R2, charge -2; SMILES *OP(=O)([O-])OC[C@H]1O[C@@H](n2cnc3c(=O)[nH]c(NC)nc32)[C@H](O)[C@@H]1OP(=O)([O-])O*; synonyms an N2-methylguanine966 in 16S rRNA; MetaCyc 16S-rRNA-N2-methylguanine966; reaction: S-Adenosyl-L-methionine + 16S-rRNA-guanine-966 <=> S-Adenosyl-homocysteine + H+ + 16S-rRNA-N2-methylguanine966 (rxn26415)
16S-rRNA-N2methylguanine1516 (cpd21819): formula C11H13N5O11P2R2, charge -2; SMILES *OP(=O)([O-])OC[C@H]1O[C@@H](n2cnc3c(=O)[nH]c(NC)nc32)[C@H](O)[C@@H]1OP(=O)([O-])O*; MetaCyc 16S-rRNA-N2methylguanine1516; reaction: S-Adenosyl-L-methionine + 16S-rRNA-guanine1516 <=> S-Adenosyl-homocysteine + H+ + 16S-rRNA-N2methylguanine1516 (rxn26455)
16S-rRNA-N3-methyluracil1498 (cpd21820): formula C10H12N2O12P2R2, charge -2; SMILES *OP(=O)([O-])OC[C@H]1O[C@@H](n2ccc(=O)n(C)c2=O)[C@H](O)[C@@H]1OP(=O)([O-])O*; synonyms 16S rRNA containing N3-methylated uridine; 25S-rRNA-N3-methyl-uracil-2634; 25S-rRNA-N3-methyl-uracil-2843; an  N3-methyluridine in 16S rRNA; an N3-methyluracil in rRNA; an N3-methyluracil1498 in 16S rRNA; an N3-methyluracil2634 in 25S rRNA; an N3-methyluracil2843 in 25S rRNA; MetaCyc 16S-rRNA-N3-MethylUs, 16S-rRNA-N3-methyluracil1498, 25S-rRNA-N3-methyl-uracil-2634; reaction: S-Adenosyl-L-methionine + 16S-rRNA-uracil1498 <=> S-Adenosyl-homocysteine + H+ + 16S-rRNA-N3-methyluracil1498 (rxn21980)
16S-rRNA-N4-methylcytidine1402 (cpd21821): formula C10H13N3O11P2R2, charge -2; SMILES *OP(=O)([O-])OC[C@H]1O[C@@H](n2ccc(NC)nc2=O)[C@H](O)[C@@H]1OP(=O)([O-])O*; synonyms an N4-methylcytidine1402  in 16S rRNA; an N4-methylcytosine in rRNA; an N4-methylcytosine-containing rRNA; MetaCyc 16S-rRNA-N4-methylcytidine1402, N4-Methylcytosine-Containing-rRNAs; reaction: S-Adenosyl-L-methionine + 16S-rRNA-cytidine1402 <=> S-Adenosyl-homocysteine + H+ + 16S-rRNA-N4-methylcytidine1402 (rxn22010)
16S-rRNA-N6-dimethyladenine1518-1519 (cpd21822): formula C24H30N10O16P3R2, charge -3; SMILES *OP(=O)([O-])OC[C@H]1O[C@@H](n2cnc3c(N(C)C)ncnc32)[C@H](O)[C@@H]1OP(=O)([O-])OC[C@H]1O[C@@H](n2cnc3c(N(C)C)ncnc32)[C@H](O)[C@@H]1OP(=O)([O-])O*; synonyms N6-dimethyladenine1518/N6-dimethyladenine1519in 16S rRNA; MetaCyc 16S-rRNA-N6-dimethyladenine1518-1519; reaction: 4 S-Adenosyl-L-methionine + 16S-rRNA-adenine1518-adenine1519 <=> 4 S-Adenosyl-homocysteine + 4 H+ + 16S-rRNA-N6-dimethyladenine1518-1519 (rxn22006)
16S-rRNA-N7-methylguanine527 (cpd21823): formula C11H14N5O11P2R2, charge -1; SMILES *OP(=O)([O-])OC[C@H]1O[C@@H](n2c[n+](C)c3c(=O)[nH]c(N)nc32)[C@H](O)[C@@H]1OP(=O)([O-])O*; synonyms an N7-methylguanine527 in 16S rRNA; MetaCyc 16S-rRNA-N7-methylguanine527; reaction: S-Adenosyl-L-methionine + 16S-rRNA-guanine-527 <=> S-Adenosyl-homocysteine + 16S-rRNA-N7-methylguanine527 (rxn21966)
16S-rRNA-adenine1518-adenine1519 (cpd21825): formula C20H22N10O16P3R2, charge -3; SMILES *OP(=O)([O-])OC[C@H]1O[C@@H](n2cnc3c(N)ncnc32)[C@H](O)[C@@H]1OP(=O)([O-])OC[C@H]1O[C@@H](n2cnc3c(N)ncnc32)[C@H](O)[C@@H]1OP(=O)([O-])O*; synonyms adenine1518/adenine1519 in 16S rRNA; MetaCyc 16S-rRNA-adenine1518-adenine1519; reaction: 4 S-Adenosyl-L-methionine + 16S-rRNA-adenine1518-adenine1519 <=> 4 S-Adenosyl-homocysteine + 4 H+ + 16S-rRNA-N6-dimethyladenine1518-1519 (rxn22006)
16S-rRNA-cytidine1409 (cpd21827): formula C9H11N3O11P2R2, charge -2; SMILES *OP(=O)([O-])OC[C@H]1O[C@@H](n2ccc(N)nc2=O)[C@H](O)[C@@H]1OP(=O)([O-])O*; synonyms a cytidine1409 in 16S rRNA; MetaCyc 16S-rRNA-cytidine1409; reaction: S-Adenosyl-L-methionine + 16S-rRNA-cytidine1409 <=> S-Adenosyl-homocysteine + H+ + 16S-rRNA-2-O-methylcytidine1409 (rxn22925)
16S-rRNA-cytosine1407 (cpd21828): formula C9H11N3O11P2R2, charge -2; SMILES *OP(=O)([O-])OC[C@H]1O[C@@H](n2ccc(N)nc2=O)[C@H](O)[C@@H]1OP(=O)([O-])O*; synonyms a cytosine1407 in 16S rRNA; MetaCyc 16S-rRNA-cytosine1407; reaction: S-Adenosyl-L-methionine + 16S-rRNA-cytosine1407 <=> S-Adenosyl-homocysteine + H+ + 16S-rRNA-5-O-methylcytosine1407 (rxn21975)
16S-rRNA-cytosine967 (cpd21829): formula C9H11N3O11P2R2, charge -2; SMILES *OP(=O)([O-])OC[C@H]1O[C@@H](n2ccc(N)nc2=O)[C@H](O)[C@@H]1OP(=O)([O-])O*; synonyms a cytosine967 in 16S rRNA; MetaCyc 16S-rRNA-cytosine967; reaction: S-Adenosyl-L-methionine + 16S-rRNA-cytosine967 <=> S-Adenosyl-homocysteine + H+ + 16S-rRNA-5-O-methylcytosine967 (rxn21973)
16S-rRNA-guanine-1405 (cpd21831): formula C10H11N5O11P2R2, charge -2; SMILES *OP(=O)([O-])OC[C@H]1O[C@@H](n2cnc3c(=O)[nH]c(N)nc32)[C@H](O)[C@@H]1OP(=O)([O-])O*; synonyms a guanine1405 in 16S rRNA; MetaCyc 16S-rRNA-guanine-1405; reaction: S-Adenosyl-L-methionine + 16S-rRNA-guanine-1405 <=> S-Adenosyl-homocysteine + 16S-rRNA-7-methylguanine1405 (rxn21976)
16S-rRNA-guanine-527 (cpd21832): formula C10H11N5O11P2R2, charge -2; SMILES *OP(=O)([O-])OC[C@H]1O[C@@H](n2cnc3c(=O)[nH]c(N)nc32)[C@H](O)[C@@H]1OP(=O)([O-])O*; synonyms a guanine527 in 16S rRNA; MetaCyc 16S-rRNA-guanine-527; reaction: S-Adenosyl-L-methionine + 16S-rRNA-guanine-527 <=> S-Adenosyl-homocysteine + 16S-rRNA-N7-methylguanine527 (rxn21966)
16S-rRNA-guanine-966 (cpd21833): formula C10H11N5O11P2R2, charge -2; SMILES *OP(=O)([O-])OC[C@H]1O[C@@H](n2cnc3c(=O)[nH]c(N)nc32)[C@H](O)[C@@H]1OP(=O)([O-])O*; synonyms a guanine966 in 16S rRNA; MetaCyc 16S-rRNA-guanine-966; reaction: S-Adenosyl-L-methionine + 16S-rRNA-guanine-966 <=> S-Adenosyl-homocysteine + H+ + 16S-rRNA-N2-methylguanine966 (rxn26415)
16S-rRNA-guanine1516 (cpd21834): formula C10H11N5O11P2R2, charge -2; SMILES *OP(=O)([O-])OC[C@H]1O[C@@H](n2cnc3c(=O)[nH]c(N)nc32)[C@H](O)[C@@H]1OP(=O)([O-])O*; synonyms a guanine1516 in 16S rRNA; MetaCyc 16S-rRNA-guanine1516; reaction: S-Adenosyl-L-methionine + 16S-rRNA-guanine1516 <=> S-Adenosyl-homocysteine + H+ + 16S-rRNA-N2methylguanine1516 (rxn26455)
16S-rRNA-uridine516 (cpd21837): formula C9H10N2O12P2R2, charge -2; SMILES *OP(=O)([O-])OC[C@H]1O[C@@H](n2ccc(=O)[nH]c2=O)[C@H](O)[C@@H]1OP(=O)([O-])O*; synonyms a 16S rRNA uridine516; a uridine516 in 16S rRNA; MetaCyc 16S-rRNA-uridine516; reaction: 16S-rRNA-uridine516 <=> 16S-rRNA-pseudouridine516 (rxn22173)
17-Alpha-Hydroxysteroids (cpd21838): formula C19H32O, charge 0, mass 292.0; SMILES CC12CCCCC1CCC1C2CCC2(C)C1CC[C@H]2O; InChIKey QUKZBUCPOSYYFO-BBKYASGISA-N; synonyms a 17-alpha-hydroxysteroid; MetaCyc 17-Alpha-Hydroxysteroids; reaction: O2 + Donor-H2 + Steroids <=> H2O + 17-Alpha-Hydroxysteroids + Acceptor (rxn27215)
17-BETA-HYDROXYANDROSTAN-3-ONE (cpd21839): formula C19H30O2, charge 0, mass 290.0; SMILES C[C@]12CC[C@H]3[C@@H](CCC4CC(=O)CC[C@@]43C)[C@@H]1CC[C@@H]2O; InChIKey NVKAWKQGWWIWPM-QHDNXLQLSA-N; synonyms (17beta)-17-hydroxyandrostan-3-one; 17beta-hydroxyandrostanone; 5-dihydrotestosterone; MetaCyc 17-BETA-HYDROXYANDROSTAN-3-ONE; ChEBI 85278; reaction: NAD + Androstan-3alpha,17beta-diol <=> NADH + H+ + 17-BETA-HYDROXYANDROSTAN-3-ONE (rxn16892)
1,7-diaminoheptane (cpd21840): formula C7H20N2, charge 2, mass 130.0; SMILES [NH3+]CCCCCCC[NH3+]; InChIKey PWSKHLMYTZNYKO-UHFFFAOYSA-P; MetaCyc 17-DIAMINOHEPTANE
1,8-diaminooctane (cpd21841): formula C8H22N2, charge 2, mass 144.0; SMILES [NH3+]CCCCCCCC[NH3+]; InChIKey PWGJDPKCLMLPJW-UHFFFAOYSA-P; MetaCyc 18-DIAMINOOCTANE